mesityl oxide
Xenopus laevis, Comparative Toxicogenomics Database, MeSH C008374

Interactions in context:
- mesityl oxide binds to and results in increased activity of ESR1.L protein (PMID 33049310)
